Myo-inositol biosynthesis in Mycolicibacterium smegmatis (strain ATCC 700084 / mc(2)155) (Mycobacterium smegmatis)

Class: Polyol metabolism

Sub-pathway: myo-inositol from D-glucose 6-phosphate
Step 2 of 2: Inositol-1-monophosphatase ImpA, gene impA (MSMEG_3210), UniProt A0QX86, EC 3.1.3.25
  a myo-inositol phosphate + H2O = myo-inositol + phosphate [RHEA:24056]
  Cofactors: Mg(2+)
  Function: Catalyzes the dephosphorylation of inositol 1-phosphate (I-1-P) to yield free myo-inositol, a key metabolite in mycobacteria.
  Evidence for the pathway: experimental (PMID:9401044)
